L20_leader regulon
Oenococcus oeni PSU-1, RegPrecise 3

Biological process: Ribosome biogenesis
Regulator family: RF00558
Regulog: L20_leader - Lactobacillaceae
Regulator type: RNA regulatory element
Size: 3 genes in 1 operons
Method: comparative genomics reconstruction; positions are relative to the first gene's start codon

Regulated operons:
Operon infC-rpmI-rplT
  Element: TTGAATTAAGTAGAG... at -85 (score 29.5)
  infC (OEOE_1280): Translation initiation factor 3
  rpmI (OEOE_1279): LSU ribosomal protein L35p
  rplT (OEOE_1278): LSU ribosomal protein L20p
